Sustentacular cells, decrease leads to impaired olfactory function (anosmia)
Key event relationship 2365, AOP-Wiki
Upstream event: Sustentacular cells, decrease
Downstream event: impaired olfactory function (anosmia)

Part of:
- SARS-CoV-2 infection of olfactory epithelium leading to impaired olfactory function (short-term anosmia) (AOP 394)